Carotenoid biosynthesis in Rhodobacter capsulatus (strain ATCC BAA-309 / NBRC 16581 / SB1003)

Class: Carotenoid biosynthesis

Member: Phytoene desaturase (neurosporene-forming), gene crtI (RCAP_rcc00679), UniProt P17054, EC 1.3.99.28
  15-cis-phytoene + 3 A = all-trans-neurosporene + 3 AH2 [RHEA:30599] PMID:8830054
  Cofactors: FAD
  Regulation: Is inhibited by diphenylamine (DPA). Is also slightly inhibited by NAD, NADP or ATP in the presence of FAD.
  Function: Converts phytoene into all-trans-neurosporene as the major product, via the intermediary of phytofluene and zeta-carotene, by the introduction of three double bonds. Both intermediates, phytofluene and zeta-carotene, can be used as substrates and converted to neurosporene. 1,2-epoxy phytoene is also a suitable substrate whereas the C30 diapophytoene is not.
